Reaction: 3-hydroxyanthranilate (MNXM1108156) + O2 (MNXM735438) = 2-amino-3-carboxymuconate-6-semialdehyde (MNXM1364154)
Mass and charge balanced.

The same reaction in each source database:
- MetaCyc: 3-hydroxyanthranilate + dioxygen => 2-amino-3-carboxymuconate-6-semialdehyde

Names: 3-hydroxyanthranilate 3,4-dioxygenase
EC numbers: 1.13.11.6 (3-hydroxyanthranilate 3,4-dioxygenase)
Source identifiers: MetaCyc 1.13.11.6-RXN
MetaNetX MNXR198090
